Pathway figure: TNFR2 activation pathway
Paper: Tumor Necrosis Factor Receptors: Pleiotropic Signaling Complexes and Their Differential Effects. Portia Gough, et al. Front Immunol. 2020;11:585880. PMC7723893, F2
Automatic matches of the figure's words to Homo sapiens gene names (unchecked): TRAF1, TRAF3, RELA, TAB2, TAB3

Caption: Overview of TNFR2 activation pathway. Flow diagram for TNFR2 activation contrasting the non-canonical versus canonical pathways. The top panels show recruitment of TRAF proteins, cIAP1/2 and NIK to TNFR2 upon binding ligand (mTNFα). On the left, this assembly leads to non-canonical NFκB activation via accumulation of NIK. On the right, the pathway of canonical NFκB activation is shown, the details of which are unknown but presumably result from K63 and M1 polyubiquitin chains mediating the recruitment of TAK1 and NEMO. Stars indicate phosphorylation, blue bursts represent ubiquitination, purple burst represent M1 ubiquitination. Question mark in canonical pathways indicate the target of ubiquitination is unknown.
